D-Mannose 6-phosphate = D-Fructose 6-phosphate ( Aminosugars metabolism )
Source: INOH, through Pathway Commons. Organism: Homo sapiens.
The pairs below are inferred automatically from reactions and complexes. Any citations are for those, not for the pair itself. Where INOH names a whole class, such as kinases, every member is listed, tested or not.

Network:
- Each of D-Fructose 6-phosphate, D-Mannose 6-phosphate is consumed under control of MPI.
- D-Fructose 6-phosphate is used to produce D-Mannose 6-phosphate.
- D-Mannose 6-phosphate is used to produce D-Fructose 6-phosphate.
- MPI controls production of D-Fructose 6-phosphate, D-Mannose 6-phosphate.

Genes (1): MPI
Small molecules (2): D-Fructose 6-phosphate; D-Mannose 6-phosphate